Reaction: (R)-mandelonitrile (MNXM1106179) + D-glucose (MNXM1364061) = (R)-prunasin (MNXM731718) + H2O (WATER)
Mass and charge balanced.
Compounds:
- (R)-mandelonitrile (MNXM1106179; chebi:18450), C8H7NO, charge 0, SMILES N#C[C@H](O)C1=CC=CC=C1
- D-glucose (MNXM1364061; chebi:4167), C6H12O6, charge 0, SMILES OC[C@H]1OC(O)[C@H](O)[C@@H](O)[C@@H]1O
- (R)-prunasin (MNXM731718; chebi:17396), C14H17NO6, charge 0, SMILES N#C[C@H](O[C@@H]1O[C@H](CO)[C@@H](O)[C@H](O)[C@H]1O)C1=CC=CC=C1
- H2O (WATER; mnx:WATER), H2O, charge 0, SMILES [H]O[H]

The same reaction in each source database:
- KEGG: Prunasin + H2O <=> Mandelonitrile + D-Glucose
- MetaCyc: (R)-prunasin + H2O => (R)-mandelonitrile + D-glucopyranose
- ModelSEED: H2O + (R)-Prunasin = D-Glucose + Mandelonitrile

Names: (R)-prunasin beta-D-glucohydrolase; (R)-Prunasin beta-D-glucohydrolase; R02558; prunasin beta-glucosidase; beta-glucosidase
EC numbers: 3.2.1.118 (prunasin beta-glucosidase); 3.2.1.21 (beta-glucosidase)
Source identifiers: KEGG R02558, MetaCyc PRUNASIN-BETA-GLUCOSIDASE-RXN, ModelSEED rxn01860
MetaNetX MNXR192109
